MNXR105874: Y+LAT2 Utilized transport

Reaction: L-proline (MNXM114) [side 1] + Na(+) (MNXM27) [side 1] + L-arginine (MNXM739527) [side 2] = L-proline (MNXM114) [side 2] + Na(+) (MNXM27) [side 2] + L-arginine (MNXM739527) [side 1]
Mass and charge balanced. Transport between compartments.

The same reaction in each source database:
- BiGG r1963 (Y+LAT2 Utilized transport): Sodium [cytosol] + L-Proline [cytosol] + L-Arginine [extracellular] = L-Arginine [cytosol] + Sodium [extracellular] + L-Proline [extracellular]
- VMH r1963: Sodium [extracellular] + L-arginine [cytosol] + L-proline [extracellular] => Sodium [cytosol] + L-arginine [extracellular] + L-proline [cytosol]
